EC 3.2.1.23: beta-galactosidase (BRENDA) (part 15 of 15)
Reaction: beta-D-galactopyranosyl-(1-4)-beta-D-galactopyranosyl-(1-6)-beta-D-galactopyranosyl-(1-3)-beta-D-galactopyranose + 3 H2O = 4 beta-D-galactopyranose

Matsuzawa, T.; Watanabe, M.; Kameda, T.; Kameyama, A.; Yaoi, K. Cooperation between beta-galactosidase and an isoprimeverose-producing oligoxyloglucan hydrolase is key for xyloglucan degradation in Aspergillus oryzae (2019), FEBS J., 286, 3182-3193 .
Organisms: Aspergillus oryzae, Aspergillus oryzae ATCC 42149
Protein: lacA (Q2UCU3) [Aspergillus oryzae, Aspergillus oryzae ATCC 42149]
Natural substrates and products: xyloglucan oligosaccharide + H2O -> galactopyranose + xyloglucan oligosaccharide (the combinations of beta-galactosidase LacA and isoprimeverose-producing oligoxyloglucan hydrolase IpeA is crucial for xyloglucan degradation. Specifically, the combination of LacA and IpeA is a key step in the degradation of xyloglucan oligosaccharides, because IpeA requires LacA for the removal of galactopyranosyl residues, which prevent IpeA activity, and LacA requires IpeA for the removal of isoprimeverose units, which interfere with the formation of the LacA-xyloglucan oligosaccharide complex) [Aspergillus oryzae, Aspergillus oryzae ATCC 42149]
Substrates and products: 4-nitrophenyl beta-D-galactopyranoside + H2O -> 4-nitrophenol + beta-D-galactopyranose [Aspergillus oryzae, Aspergillus oryzae ATCC 42149]; alpha-D-Xyl-(1->6)-beta-D-Glc-(1->4)-[beta-D-Gal-(1->2)-alpha-D-Xyl-(1->6)]-beta-D-Glc-(1->4)-[alpha-D-Xyl-(1->6)]-beta-D-Glc-(1->4)-beta-D-Glc + H2O -> alpha-D-Xyl-(1->6)-beta-D-Glc-(1->4)-[alpha-D-Xyl-(1->6)]-beta-D-Glc-(1->4)-[alpha-D-Xyl-(1->6)]-beta-D-Glc-(1->4)-beta-D-Glc + beta-D-galactose [Aspergillus oryzae, Aspergillus oryzae ATCC 42149]; alpha-D-Xyl-(1->6)-beta-D-Glc-(1->4)-[beta-D-Gal-(1->2)-alpha-D-Xyl-(1->6)]-beta-D-Glc-(1->4)-[beta-D-Gal-(1->2)-alpha-D-Xyl-(1->6)]-beta-D-Glc-(1->4)-beta-D-Glc + H2O -> alpha-D-Xyl-(1->6)-beta-D-Glc-(1->4)-[alpha-D-Xyl-(1->6)]-beta-D-Glc-(1->4)-[beta-D-Gal-(1->2)-alpha-D-Xyl-(1->6)]-beta-D-Glc-(1->4)-beta-D-Glc + beta-D-galactose [Aspergillus oryzae]; beta-D-Gal-(1->2)-alpha-D-Xyl-(1->6)-beta-D-Glc-(1->4)-beta-D-Glc + H2O -> alpha-D-Xyl-(1->6)-beta-D-Glc-(1->4)-beta-D-Glc + beta-D-galactose [Aspergillus oryzae]; beta-D-Gal-(1->2)-alpha-D-Xyl-(1->6)-beta-D-Glc-(1->4)-[beta-D-Gal-(1->2)-alpha-D-Xyl-(1->6)]-beta-D-Glc-(1->4)-beta-D-Glc + H2O -> alpha-D-Xyl-(1->6)-beta-D-Glc-(1->4)-[beta-D-Gal-(1->2)-alpha-D-Xyl-(1->6)]-beta-D-Glc-(1->4)-beta-D-Glc + beta-D-galactose [Aspergillus oryzae]; lactose + H2O -> D-glucose + D-galactose [Aspergillus oryzae, Aspergillus oryzae ATCC 42149]; xyloglucan oligosaccharide + H2O -> galactopyranose + xyloglucan oligosaccharide (the enzyme cleaves galactopyranosyl residues from xyloglucan oligosaccharides, but not from xyloglucan polysaccharide. An isoprimeverose unit at the nonreducing end of the main chain of xyloglucan oligosaccharides blocks LacA activity) [Aspergillus oryzae, Aspergillus oryzae ATCC 42149]
KM: 1.42 mM for 4-nitrophenyl beta-D-galactopyranoside (pH 4.5, 60°C) [Aspergillus oryzae]; 1.76 mM for alpha-D-Xyl-(1->6)-beta-D-Glc-(1->4)-[beta-D-Gal-(1->2)-alpha-D-Xyl-(1->6)]-beta-D-Glc-(1->4)-[beta-D-Gal-(1->2)-alpha-D-Xyl-(1->6)]-beta-D-Glc-(1->4)-beta-D-Glc (pH 4.5, 60°C) [Aspergillus oryzae]; 2.41 mM for beta-D-Gal-(1->2)-alpha-D-Xyl-(1->6)-beta-D-Glc-(1->4)-beta-D-Glc (pH 4.5, 60°C) [Aspergillus oryzae]; 104 mM for lactose (pH 4.5, 60°C) [Aspergillus oryzae]
kcat: 65 s-1 for alpha-D-Xyl-(1->6)-beta-D-Glc-(1->4)-[beta-D-Gal-(1->2)-alpha-D-Xyl-(1->6)]-beta-D-Glc-(1->4)-[beta-D-Gal-(1->2)-alpha-D-Xyl-(1->6)]-beta-D-Glc-(1->4)-beta-D-Glc (pH 4.5, 60°C) [Aspergillus oryzae]; 289 s-1 for beta-D-Gal-(1->2)-alpha-D-Xyl-(1->6)-beta-D-Glc-(1->4)-beta-D-Glc (pH 4.5, 60°C) [Aspergillus oryzae]; 525 s-1 for 4-nitrophenyl beta-D-galactopyranoside (pH 4.5, 60°C) [Aspergillus oryzae]; 869 s-1 for lactose (pH 4.5, 60°C) [Aspergillus oryzae]
kcat/KM: 8.36 mM-1 s-1 for lactose (pH 4.5, 60°C) [Aspergillus oryzae]; 37 mM-1 s-1 for alpha-D-Xyl-(1->6)-beta-D-Glc-(1->4)-[beta-D-Gal-(1->2)-alpha-D-Xyl-(1->6)]-beta-D-Glc-(1->4)-[beta-D-Gal-(1->2)-alpha-D-Xyl-(1->6)]-beta-D-Glc-(1->4)-beta-D-Glc (pH 4.5, 60°C) [Aspergillus oryzae]; 120 mM-1 s-1 for beta-D-Gal-(1->2)-alpha-D-Xyl-(1->6)-beta-D-Glc-(1->4)-beta-D-Glc (pH 4.5, 60°C) [Aspergillus oryzae]; 370 mM-1 s-1 for 4-nitrophenyl beta-D-galactopyranoside (pH 4.5, 60°C) [Aspergillus oryzae]
Specific activity: 3-3.9 µmol/min/mg (substrate: alpha-D-Xyl-(1->6)-beta-D-Glc-(1->4)-[beta-D-Gal-(1->2)-alpha-D-Xyl-(1->6)]-beta-D-Glc-(1->4)-[beta-D-Gal-(1->2)-alpha-D-Xyl-(1->6)]-beta-D-Glc-(1->4)-beta-D-Glc, pH 4.5, 60°C) [Aspergillus oryzae]; 17.7 µmol/min/mg (substrate: lactose, pH 4.5, 60°C) [Aspergillus oryzae]; 35.8 µmol/min/mg (substrate: alpha-D-Xyl-(1->6)-beta-D-Glc-(1->4)-[beta-D-Gal-(1->2)-alpha-D-Xyl-(1->6)]-beta-D-Glc-(1->4)-[alpha-D-Xyl-(1->6)]-beta-D-Glc-(1->4)-beta-D-Glc, pH 4.5, 60°C) [Aspergillus oryzae]; 71 µmol/min/mg (substrate: beta-D-Gal-(1->2)-alpha-D-Xyl-(1->6)-beta-D-Glc-(1->4)-[beta-D-Gal-(1->2)-alpha-D-Xyl-(1->6)]-beta-D-Glc-(1->4)-beta-D-Glc, pH 4.5, 60°C) [Aspergillus oryzae]; 121 µmol/min/mg (substrate: beta-D-Gal-(1->2)-alpha-D-Xyl-(1->6)-beta-D-Glc-(1->4)-beta-D-Glc, pH 4.5, 60°C) [Aspergillus oryzae]; 299 µmol/min/mg (substrate: 4-nitrophenyl beta-D-galactopyranoside, pH 4.5, 60°C) [Aspergillus oryzae]
Function: physiological function (the combinations of beta-galactosidase LacA and isoprimeverose-producing oligoxyloglucan hydrolase IpeA is crucial for xyloglucan degradation. Specifically, the combination of LacA and IpeA is a key step in the degradation of xyloglucan oligosaccharides, because IpeA requires LacA for the removal of galactopyranosyl residues, which prevent IpeA activity, and LacA requires IpeA for the removal of isoprimeverose units, which interfere with the formation of the LacA -xyloglucan oligosaccharide complex) [Aspergillus oryzae]
Expression: down-regulated (expression of the lacA gene is repressed by D-glucose) [Aspergillus oryzae]; up-regulated (induced in the presence of xyloglucan oligosaccharides) [Aspergillus oryzae]
Post-translational modification: glycoprotein (recombinant LacA is N-glycosylated and the protein band is shifted from approximately 122000 Da to 108000 Da by endoglycosidase Hf treatment) [Aspergillus oryzae]
Molecular weight: 122000 Da (SDS-PAGE, recombinant glycosylated enzyme) [Aspergillus oryzae]
pH optimum: 4.5 [Aspergillus oryzae]
Temperature optimum: 60 °C [Aspergillus oryzae]
Cloning: expression in Pichia pastoris [Aspergillus oryzae]
Purification: recombinant His6-tagged enzyme [Aspergillus oryzae]
Names used: LacA [Aspergillus oryzae]

Gao, X.; Wu, J.; Wu, D. Rational design of the beta-galactosidase from Aspergillus oryzae to improve galactooligosaccharide production (2019), Food Chem., 286, 362-367 .
Organisms: Aspergillus oryzae, Aspergillus oryzae ATCC 42149
Protein: lacA (Q2UCU3) [Aspergillus oryzae, Aspergillus oryzae ATCC 42149]
Natural substrates and products: lactose + H2O -> beta-D-glucose + beta-D-galactose [Aspergillus oryzae, Aspergillus oryzae ATCC 42149]
Substrates and products: 2-nitrophenyl beta-D-galactoside + H2O -> 2-nitrophenol + beta-D-galactose [Aspergillus oryzae, Aspergillus oryzae ATCC 42149]
KM: 0.0381 mM for 2-nitrophenyl beta-D-galactoside (mutant enzyme W806F, at pH 5.0 and 60°C) [Aspergillus oryzae]; 0.0522 mM for 2-nitrophenyl beta-D-galactoside (wild type enzyme, at pH 5.0 and 60°C) [Aspergillus oryzae]
kcat: 179.5 s-1 for 2-nitrophenyl beta-D-galactoside (mutant enzyme W806F, at pH 5.0 and 60°C) [Aspergillus oryzae]; 224.9 s-1 for 2-nitrophenyl beta-D-galactoside (wild type enzyme, at pH 5.0 and 60°C) [Aspergillus oryzae]
kcat/KM: 4333 mM-1 s-1 for 2-nitrophenyl beta-D-galactoside (wild type enzyme, at pH 5.0 and 60°C) [Aspergillus oryzae]; 4666 mM-1 s-1 for 2-nitrophenyl beta-D-galactoside (mutant enzyme W806F, at pH 5.0 and 60°C) [Aspergillus oryzae]
Variants: N140C (the mutant shows improved activity compared to the wild type enzyme) [Aspergillus oryzae]; N140C/W806F (the mutant shows improved activity compared to the wild type enzyme) [Aspergillus oryzae]; W806F (the mutant shows improved activity compared to the wild type enzyme) [Aspergillus oryzae]
pH optimum: 5 [Aspergillus oryzae]
Temperature optimum: 60 °C [Aspergillus oryzae]
Cloning: expressed in Escherichia coli JM109 cells [Aspergillus oryzae]
Names used: beta-gal [Aspergillus oryzae]

Wang, H.; Shi, C.; Xie, Q.; Wang, Y.; Liu, S.; Li, C.; He, C.; Tao, J. Genome-wide analysis of beta-galactosidases in Xanthomonas campestris pv. campestris 8004 (2018), Front. Microbiol., 9, 957 .
Organisms: Xanthomonas campestris, Xanthomonas campestris 8004
Protein: Xanthomonas campestris pv. campestris [Xanthomonas campestris, Xanthomonas campestris 8004]
Substrates and products: 2-nitrophenyl beta-D-galactopyranoside + H2O -> 2-nitrophenol + beta-D-galactopyranose [Xanthomonas campestris, Xanthomonas campestris 8004]
Cloning: expressed in Escherichia coli [Xanthomonas campestris]
Names used: XC1214 [Xanthomonas campestris]

Jendresen, C.; Daws, M.; Nilsson, L. An improved CPRG colorimetric ligand-receptor signal transduction assay based on beta-galactosidase activity in mammalian BWZ-reporter cells (2018), J. Pharmacol. Toxicol. Methods, 90, 67-75 .
Organisms: Mus musculus
Substrates and products: chlorophenol-red beta-D-galactopyranoside + H2O -> chlorophenol-red + beta-D-galactopyranose
Source tissue: BWZ.36 cell

Kar, B.; Verma, P.; Patel, G.K.; Sharma, A.K. Molecular cloning, characterization and in silico analysis of a thermostable beta-glucosidase enzyme from Putranjiva roxburghii with a significant activity for cellobiose (2017), Phytochemistry, 140, 151-165 .
Organisms: Putranjiva roxburghii
Protein: A0A023MIF8
Substrates and products: 4-nitrophenyl beta-D-fucopyranoside + H2O -> 4-nitrophenol + beta-D-fucopyranose (relative activity of 125% as compared to 4-nitrophenyl beta-D-glucopyranoside. Maximum hydrolytic activity for 4-nitrophenyl beta-D-fucopyranoside followed by 4-nitrophenyl beta-D-glucopyranoside and 4-nitrophenyl beta-D-galactopyranoside); 4-nitrophenyl beta-D-galactopyranoside + H2O -> 4-nitrophenol + beta-D-galactopyranose (maximum hydrolytic activity for 4-nitrophenyl beta-D-fucopyranoside followed by 4-nitrophenyl beta-D-glucopyranoside and 4-nitrophenyl beta-D-galactopyranoside); 4-nitrophenyl beta-D-glucopyranoside + H2O -> 4-nitrophenol + beta-D-glucopyranose (maximum hydrolytic activity for 4-nitrophenyl beta-D-fucopyranoside followed by 4-nitrophenyl beta-D-glucopyranoside and 4-nitrophenyl beta-D-galactopyranoside); cellobiose + H2O -> 2 beta-D-glucose
KM: 0.46 mM for 4-nitrophenyl beta-D-fucopyranoside (pH 4.6, 37°C, native enzyme); 0.51 mM for 4-nitrophenyl beta-D-fucopyranoside (pH 4.6, 37°C, recombinant enzyme); 0.53 mM for 4-nitrophenyl beta-D-glucopyranoside (pH 4.6, 37°C, native enzyme); 0.58 mM for 4-nitrophenyl beta-D-glucopyranoside (pH 4.6, 37°C, recombinant enzyme); 0.64 mM for 4-nitrophenyl beta-D-galactopyranoside (pH 4.6, 37°C, native enzyme); 0.68 mM for 4-nitrophenyl beta-D-galactopyranoside (pH 4.6, 37°C, recombinant enzyme); 0.81 mM for cellobiose (pH 4.6, 37°C, native enzyme); 0.87 mM for cellobiose (pH 4.6, 37°C, recombinant enzyme)
kcat: 5.82 s-1 for 4-nitrophenyl beta-D-galactopyranoside (pH 4.6, 37°C, recombinant enzyme); 6.95 s-1 for cellobiose (pH 4.6, 37°C, recombinant enzyme); 7.39 s-1 for 4-nitrophenyl beta-D-galactopyranoside (pH 4.6, 37°C, native enzyme); 8.12 s-1 for cellobiose (pH 4.6, 37°C, native enzyme); 10.39 s-1 for 4-nitrophenyl beta-D-glucopyranoside (pH 4.6, 37°C, recombinant enzyme); 12 s-1 for 4-nitrophenyl beta-D-glucopyranoside (pH 4.6, 37°C, native enzyme); 12.71 s-1 for 4-nitrophenyl beta-D-fucopyranoside (pH 4.6, 37°C, recombinant enzyme); 14.77 s-1 for 4-nitrophenyl beta-D-fucopyranoside (pH 4.6, 37°C, native enzyme)
kcat/KM: 7.99 mM-1 s-1 for cellobiose (pH 4.6, 37°C, recombinant enzyme); 8.57 mM-1 s-1 for 4-nitrophenyl beta-D-galactopyranoside (pH 4.6, 37°C, recombinant enzyme); 10.1 mM-1 s-1 for cellobiose (pH 4.6, 37°C, native enzyme); 11.5 mM-1 s-1 for 4-nitrophenyl beta-D-galactopyranoside (pH 4.6, 37°C, native enzyme); 14.9 mM-1 s-1 for 4-nitrophenyl beta-D-fucopyranoside (pH 4.6, 37°C, recombinant enzyme); 17.9 mM-1 s-1 for 4-nitrophenyl beta-D-glucopyranoside (pH 4.6, 37°C, recombinant enzyme); 22.6 mM-1 s-1 for 4-nitrophenyl beta-D-glucopyranoside (pH 4.6, 37°C, native enzyme); 32.1 mM-1 s-1 for 4-nitrophenyl beta-D-fucopyranoside (pH 4.6, 37°C, native enzyme)
Function: physiological function (the enzyme may be involved in plant defence)
Variants: E173N (mutant enzyme shows no activity); E389N (mutant enzyme shows no activity); E446N (beta-fucosidase activity is 26.49% compared to wild-type activity, beta-glucosidase activity is 21.37% compared to wild-type activity, beta-galactosidase activity is 15.7% compared to wild-type activity); N172A (beta-fucosidase activity is 18.38% compared to wild-type activity, beta-glucosidase activity is 17.65% compared to wild-type activity, beta-galactosidase activity is 13.4% compared to wild-type activity)
pH optimum: 4.4 (recombinant enzyme, galactosidase activity)
pH stability: 4-8 (native and recombinant enzyme are stable over a broad pH range of 4.0-8.0 with maximum retention of their catalytic activity. However, activities decline quickly below pH 4.0)
Thermal stability: 25-65 °C (native and recombinant enzyme are stable); 70 °C (1 h, the native enzyme retains 67% of its activity while the recombinant enzyme preserves 35%)
Cloning: overexpression in Escherichia coli
Purification: a single step concanvalin A affinity chromatography for native PRGH1 improves the yield and reduces the purification time
Application: industry (potentially an important industrial enzyme due to the broad specificity, catalytic efficiency and thermostability)
Names used: PRGH1